microRNA: hsa-miR-8485
Species: Mus musculus
Database: miRTarBase
Content: experimentally tested microRNA to target interactions; genes are those of the organism named

Weak evidence from HITS-CLIP聽, PMID 24038734 (81):
- Ccdc9 (coiled-coil domain containing 9)
- Serbp1 (serpine1 mRNA binding protein 1)
- Glcci1 (glucocorticoid induced transcript 1)
- Cacul1 (CDK2 associated, cullin domain 1)
- Hrk (harakiri, BCL2 interacting protein (contains only BH3 domain))
- Rnf152 (ring finger protein 152)
- Atp9a (ATPase, class II, type 9A)
- Mc2r (melanocortin 2 receptor)
- Bnc2 (basonuclin zinc finger protein 2)
- Eid1 (EP300 interacting inhibitor of differentiation 1)
- Rapgefl1 (Rap guanine nucleotide exchange factor (GEF)-like 1)
- Pck1 (phosphoenolpyruvate carboxykinase 1, cytosolic)
- P2ry1 (purinergic receptor P2Y, G-protein coupled 1)
- Rexo2 (RNA exonuclease 2)
- Nmrk1 (nicotinamide riboside kinase 1)
- Mobp (myelin-associated oligodendrocytic basic protein)
- Parn (poly(A)-specific ribonuclease (deadenylation nuclease))
- Samd4 (sterile alpha motif domain containing 4)
- Nanos1 (nanos C2HC-type zinc finger 1)
- Cdc50b (cell division cycle 50 P4-ATPase accessory subunit B)
- Zxda (zinc finger, X-linked, duplicated A)
- Il1rapl1 (interleukin 1 receptor accessory protein-like 1)
- Phka1 (phosphorylase kinase alpha 1)
- Tnfrsf21 (tumor necrosis factor receptor superfamily, member 21)
- Hps4 (HPS4, biogenesis of lysosomal organelles complex 3 subunit 2)
- Piwil2 (piwi-like RNA-mediated gene silencing 2)
- Unc5b (unc-5 netrin receptor B)
- Abcf3 (ATP-binding cassette, sub-family F member 3)
- Pigs (phosphatidylinositol glycan anchor biosynthesis, class S)
- Slc1a5 (solute carrier family 1 (neutral amino acid transporter), member 5)
- Mgat4c (MGAT4 family, member C)
- Asah2 (N-acylsphingosine amidohydrolase 2)
- Slc30a3 (solute carrier family 30 (zinc transporter), member 3)
- Bach1 (BTB and CNC homology 1, basic leucine zipper transcription factor 1)
- Slc25a44 (solute carrier family 25, member 44)
- Muc15 (mucin 15)
- Zfp703 (zinc finger protein 703)
- Pde3a (phosphodiesterase 3A, cGMP inhibited)
- Kif5c (kinesin family member 5C)
- Kcnb1 (potassium voltage gated channel, Shab-related subfamily, member 1)
- Evi2a (ecotropic viral integration site 2a)
- Flt1 (FMS-like tyrosine kinase 1)
- Donson (downstream neighbor of SON)
- Dhodh (dihydroorotate dehydrogenase)
- Ankle1 (ankyrin repeat and LEM domain containing 1)
- Epg5 (ectopic P-granules 5 autophagy tethering factor)
- Ptpn3 (protein tyrosine phosphatase, non-receptor type 3)
- Mcts1 (malignant T cell amplified sequence 1)
- Med28 (mediator complex subunit 28)
- Tpgs2 (tubulin polyglutamylase complex subunit 2)
- Ets1 (Ets proto-oncogene 1, transcription factor)
- Kcnj10 (potassium inwardly-rectifying channel, subfamily J, member 10)
- Cops7b (COP9 signalosome subunit 7B)
- Pak6 (p21 (RAC1) activated kinase 6)
- Tmppe (transmembrane protein with metallophosphoesterase domain)
- Zdhhc22 (zinc finger, DHHC-type containing 22)
- Clasp1 (CLIP associating protein 1)
- Slfn5 (schlafen 5)
- Cd36 (CD36 molecule)
- Mta3 (metastasis associated 3)
- Mmab (methylmalonic aciduria (cobalamin deficiency) cblB type homolog (human))
- Nfat5 (nuclear factor of activated T cells 5)
- Fam216b (family with sequence similarity 216, member B)
- Gtpbp1 (GTP binding protein 1)
- Sgip1 (SH3-domain GRB2-like (endophilin) interacting protein 1)
- Chrdl1 (chordin-like 1)
- Fasl (Fas ligand)
- Tmem178b (transmembrane protein 178B)
- Stat5b (signal transducer and activator of transcription 5B)
- Akap11 (A kinase anchor protein 11)
- Syt2 (synaptotagmin II)
- Prkx (protein kinase, X-linked)
- Zc3h12c (zinc finger CCCH type containing 12C)
- Mysm1 (myb-like, SWIRM and MPN domains 1)
- Ndufa5 (NADH:ubiquinone oxidoreductase subunit A5)
- Ablim1 (actin-binding LIM protein 1)
- Mrrf (mitochondrial ribosome recycling factor)
- Lnpep (leucyl/cystinyl aminopeptidase)
- Tbc1d13 (TBC1 domain family, member 13)
- Ptp4a2 (protein tyrosine phosphatase 4a2)
- Reep3 (receptor accessory protein 3)
